OptFlux repository model iBP722: Pyruvate metabolism
Organism: an organism that the file does not name
7 reactions and 10 genes.
The model file names no subsystems; reactions are grouped by the subsystem or pathway that their identifiers have in BiGG, VMH, KEGG or MetaCyc, so a group may be only a fragment of its pathway.

reaction | equation | compartment | EC | gene rule | PMID
ACKr: ATP:acetate phosphotransferase | Acetate + ATP ⇌ ADP + Acetyl phosphate | cytosol | 2.7.2.1 | Asuc_1661 | -
PTAr: acetyl-CoA:phosphate acetyltransferase | Acetyl-CoA + Orthophosphate ⇌ Acetyl phosphate + CoA | cytosol | 2.3.1.8 | Asuc_1662 | -
LDH_D: (R)-Lactate:NAD+ oxidoreductase | (R)-Lactate + NAD+ ⇌ NADH + H+ + Pyruvate | cytosol | 1.1.1.28 | Asuc_0005 | -
PFL: Acetyl-CoA:formate C-acetyltransferase | Acetyl-CoA + Formate ⇌ CoA + Pyruvate | cytosol | 2.3.1.54 | Asuc_0207 | -
OAADC: oxaloacetate carboxy-lyase (pyruvate-forming) | Oxaloacetate → CO2 + Pyruvate | cytosol | 4.1.1.3, 1.1.1.40 | ((Asuc_0301 or Asuc_0303) or Asuc_0302) or Asuc_0669 | -
ALCD2x: ethanol:NAD+ oxidoreductase | Ethanol + NAD+ ⇌ NADH + H+ + Acetaldehyde | cytosol | 1.1.1.1 | Asuc_0591 or Asuc_1955 | -
ACALD: acetaldehyde:NAD+ oxidoreductase (CoA-acetylating) | NAD+ + Acetaldehyde + CoA ⇌ NADH + Acetyl-CoA + H+ | cytosol | 1.2.1.10 | Asuc_0591 | -

Genes: Asuc_1661, Asuc_1662, Asuc_0591, Asuc_0005, Asuc_0207, Asuc_0301, Asuc_0303, Asuc_0302, Asuc_0669, Asuc_1955